Kinetic measurements of one enzymatic reaction
Naja kaouthia: L-amino-acid oxidase (EC 1.4.3.2), P0C2D4. Source: Purification and properties of the L-amino acid oxidase from monocellate cobra (Naja naja kaouthia) venom (PMID 1612186).
  - forward direction; tissue venom; rate law Michaelis-Menten; pH 8.5, 25 °C; concentration(unknown compound) 0.0024 mg/ml, kcat 3.04 s^-1, Km(L-Cysteine) 0.00286 M, kcat/Km(L-Cysteine) 1063 M^-1 s^-1

Reaction: H2O + 2 L-Cysteine + O2 <-> NH3 + H2O2 + 2 2-Oxo-3-thio-propanoate (SABIO-RK)